Pathway figure: p53: From Fundamental Biology to Clinical Applications in Cancer
Paper: p53: From Fundamental Biology to Clinical Applications in Cancer. Maurizio Capuozzo, et al. Biology (Basel). 2022 Sep;11(9):1325. PMC9495382, F4
Possible Homo sapiens genes, matched automatically to the figure's text: CASP1, CASP2, CASP4, CASP5, CASP6, CASP8, CASP9, CASP10, CASP12, CASP14, CASP3, CASP7, APOBEC1, FAS, FASN, PNN, SRPX, TNFRSF10B, TP53, TP63, TP73, TP53I3, MRPL41, BAX

Caption: Apoptosis induction by p53 in extrinsic (1) and intrinsic (2) pathways. In the extrinsic pathway, p53 activates Fas/APO1 and KILLER/DR5 genes that result in the expression of two membrane receptors, activating the caspase cascade and cell death. In the intrinsic pathway, p53 induces pro-apoptotic proteins (PIG3, bax) and inhibits anti-apoptotic proteins (bcl2). Pro-apoptotic proteins induce cytochrome-C release by mitochondria and activation of the caspase cascade and cell death.
